Reaction: NADH + H+ + N-Benzyl-3-pyrrolidinone <-> NAD+ + (S)-N-Benzyl-3-pyrrolidinol (SABIO-RK)

Geotrichum capitatum: alcohol dehydrogenase (EC 1.1.1.1). Source: Purification and characterization of alcohol dehydrogenase reducing N-benzyl-3-pyrrolidinone from Geotrichum capitatum (PMID 17368401).
  N-Benzyl-3-pyrrolidinone + H+ + NADH => (S)-N-Benzyl-3-pyrrolidinol + NAD+; rate law Michaelis-Menten; pH 6, 25 °C; concentration(NADH) 0.0002 M, concentration(N-Benzyl-3-pyrrolidinone) 0 to 0.003 M, Km(N-Benzyl-3-pyrrolidinone) 0.00013 M
  NADH + N-Benzyl-3-pyrrolidinone + H+ => (S)-N-Benzyl-3-pyrrolidinol + NAD+; rate law Michaelis-Menten; pH 6, 25 °C; concentration(NADH) 0 to 0.0002 M, concentration(N-Benzyl-3-pyrrolidinone) 0.003 M, Km(NADH) 0.00087 M
  NAD+ + (S)-N-Benzyl-3-pyrrolidinol => NADH + H+ + N-Benzyl-3-pyrrolidinone; rate law Michaelis-Menten; pH 8, 25 °C; concentration((S)-N-Benzyl-3-pyrrolidinol) 0 to 0.01 M, Km((S)-N-Benzyl-3-pyrrolidinol) 0.00847 M, concentration(NAD+) 0.002 M
  (S)-N-Benzyl-3-pyrrolidinol + NAD+ => H+ + NADH + N-Benzyl-3-pyrrolidinone; rate law Michaelis-Menten; pH 8, 25 °C; concentration(NAD+) 0 to 0.002 M, concentration((S)-N-Benzyl-3-pyrrolidinol) 0.01 M, Km(NAD+) 0.00079 M